Glycolysis / Gluconeogenesis

ModelSEED model template for archaea, version 6. Each reaction is followed by the functional roles that bring it into a model.

NADP + Ethanol <=> NADPH + H+ + Acetaldehyde (rxn00536; conditional)
  requires: alcohol dehydrogenase (NADP+) (EC 1.1.1.2)
2-Hydroxyethyl-ThPP => TPP + Acetaldehyde (rxn00544; conditional)
  requires: Pyruvate decarboxylase (EC 4.1.1.1)
NAD + Ethanol <=> NADH + H+ + Acetaldehyde (rxn00543; conditional)
  requires: Alcohol dehydrogenase (EC 1.1.1.1) OR Alcohol dehydrogenase OR alcohol dehydrogenase, iron-containing OR putative alcohol dehydrogenase OR putative alcohol dehydrogenase (EC 1.1.1.1) OR blr4874; putative alcohol dehydrogenase (EC 1.1.1.1)
Pyrroloquinoline-quinone + Ethanol <=> Acetaldehyde + PQQH2 (rxn03517; conditional)
Glyceraldehyde3-phosphate <=> Glycerone-phosphate (rxn00747; conditional)
  requires: Glyceraldehyde-3-phosphate ketol-isomerase (EC 5.3.1.1) OR Triosephosphate isomerase (EC 5.3.1.1)
H2O + NADP + Glyceraldehyde3-phosphate => NADPH + 2 H+ + 3-Phosphoglycerate (rxn00779; conditional)
  requires: Non-phosphorylating glyceraldehyde-3-phosphate dehydrogenase (NADP) (EC 1.2.1.9) OR glyceraldehyde-3-phosphate dehydrogenase (NADP+) (EC 1.2.1.9)
ATP + 3-Phosphoglycerate <=> ADP + 1,3-Bisphospho-D-glycerate (rxn01100; conditional)
  requires: Phosphoglycerate kinase (EC 2.7.2.3)
H+ + 1,3-Bisphospho-D-glycerate <=> DPG (rxn01216; conditional)
H2O + DPG => Phosphate + 2 H+ + 3-Phosphoglycerate (rxn01104; conditional)
NAD + Phosphate + Glyceraldehyde3-phosphate <=> NADH + H+ + 1,3-Bisphospho-D-glycerate (rxn00781; conditional)
  requires: NAD(P)-dependent glyceraldehyde 3-phosphate dehydrogenase archaeal (EC 1.2.1.59) OR NAD-dependent glyceraldehyde-3-phosphate dehydrogenase (EC 1.2.1.12) OR NAD-dependent glyceraldehyde-3-phosphate dehydrogenase (EC 1.2.1.12) for arsenate detoxification OR NAD(P)-dependent glyceraldehyde-3-phosphate dehydrogenase (EC 1.2.1.59)
NADPH + H+ + 1,3-Bisphospho-D-glycerate => NADP + Phosphate + Glyceraldehyde3-phosphate (rxn00782; conditional)
  requires: NAD(P)-dependent glyceraldehyde 3-phosphate dehydrogenase archaeal (EC 1.2.1.59) OR NADPH-dependent glyceraldehyde-3-phosphate dehydrogenase (EC 1.2.1.13) OR NAD(P)-dependent glyceraldehyde-3-phosphate dehydrogenase (EC 1.2.1.59) OR NADP-dependent glyceraldehyde-3-phosphate dehydrogenase (EC 1.2.1.13)
D-Glucose <=> beta-D-Glucose (rxn01171; conditional)
  requires: Aldose 1-epimerase (EC 5.1.3.3)
ATP + beta-D-Glucose <=> ADP + H+ + beta-D-Glucose 6-phosphate (rxn01169; conditional)
beta-D-Glucose 6-phosphate <=> D-fructose-6-phosphate (rxn02380; conditional)
D-glucose-6-phosphate <=> beta-D-Glucose 6-phosphate (rxn01977; conditional)
H2O + Arbutin-6P => Quinol + beta-D-Glucose 6-phosphate (rxn03481; conditional)
  requires: 6-phospho-beta-glucosidase ascB (EC 3.2.1.86)
Salicin + Protein N-pros-phosphohistidine <=> Salicin-6P + Protein histidine (rxn06678; conditional)
Ursin + Protein N-pros-phosphohistidine <=> Arbutin-6P + Protein histidine (rxn06860; conditional)
H2O + Glyceraldehyde3-phosphate + Oxidizedferredoxin => 3 H+ + 3-Phosphoglycerate + Reducedferredoxin (rxn07191; conditional)
H2O + Salicin-6P => beta-D-Glucose 6-phosphate + Saligenin (rxn03482; conditional)
  requires: 6-phospho-beta-glucosidase ascB (EC 3.2.1.86)